Organism: Arabidopsis thaliana
Source: ATRM (Arabidopsis Transcriptional Regulatory Map)

Activated targets (4):
- FHY1 (AT2G37678), far-red elongated hypocotyl 1: PMID 18670649, 18715961, 19208901, 21097709, 18033885
- ELF4 (AT2G40080), EARLY FLOWERING-like protein (DUF1313): PMID 21499259
- FHY3 (AT3G22170), far-red elongated hypocotyls 3: PMID 11889039
- FHL (AT5G02200), far-red-elongated hypocotyl1-like protein: PMID 18670649, 18715961, 19208901, 21097709, 18033885

Regulon: AT4G15090 regulon
Regulator gene: fatty acid reductase 1
